Curated chemical-gene interactions, Comparative Toxicogenomics Database
Organism: organism not stated

Interactions in context:
- the compound binds to and results in decreased activity of [GRIN2A protein binds to GRIN1 protein] (PMID 14718249)
- the compound binds to and results in decreased activity of [GRIN2B protein binds to GRIN1 protein] (PMID 14718249)
- the compound binds to and results in decreased activity of [GRIN2C protein binds to GRIN1 protein] (PMID 14718249)
- the compound binds to and results in decreased activity of [GRIN2D protein binds to GRIN1 protein] (PMID 14718249)

Compound: 2-Aminoadipic Acid (MeSH D015074)
